Hydrogen sulfide biosynthesis in Salmonella heidelberg (strain SL476)

Class: Sulfur metabolism

Sub-pathway: sulfite from sulfate
Step 1 of 3: Sulfate adenylyltransferase subunit 2, gene cysD (SeHA_C3125), UniProt B4TFX2, EC 2.7.7.4
  sulfate + ATP + H(+) = adenosine 5'-phosphosulfate + diphosphate [RHEA:18133]
  Evidence for the pathway: by sequence model
Step 1 of 3: Sulfate adenylyltransferase subunit 1, gene cysN (SeHA_C3124), UniProt B4TFX1, EC 2.7.7.4
  sulfate + ATP + H(+) = adenosine 5'-phosphosulfate + diphosphate [RHEA:18133]
  Evidence for the pathway: by sequence model
Step 2 of 3: Adenylyl-sulfate kinase, gene cysC (SeHA_C3123), UniProt B4TFX0, EC 2.7.1.25
  adenosine 5'-phosphosulfate + ATP = 3'-phosphoadenylyl sulfate + ADP + H(+) [RHEA:24152]
  Evidence for the pathway: by sequence model
Step 3 of 3: Phosphoadenosine 5'-phosphosulfate reductase, gene cysH (SeHA_C3141), UniProt B4TFY3, EC 1.8.4.8
  [thioredoxin]-disulfide + sulfite + adenosine 3',5'-bisphosphate + 2 H(+) = [thioredoxin]-dithiol + 3'-phosphoadenylyl sulfate [RHEA:11724]
  Location: Cytoplasm
  Function: Catalyzes the formation of sulfite from phosphoadenosine 5'-phosphosulfate (PAPS) using thioredoxin as an electron donor.
  Evidence for the pathway: by sequence model

Sub-pathway: hydrogen sulfide from sulfite (NADPH route)
Step 1 of 1: Sulfite reductase [NADPH] hemoprotein beta-component, gene cysI (SeHA_C3142), UniProt B4TFY4, EC 1.8.1.2
  hydrogen sulfide + 3 NADP(+) + 3 H2O = sulfite + 3 NADPH + 4 H(+) [RHEA:13801]
  Cofactors: siroheme, [4Fe-4S] cluster
  Function: Component of the sulfite reductase complex that catalyzes the 6-electron reduction of sulfite to sulfide. This is one of several activities required for the biosynthesis of L-cysteine from sulfate.
  Evidence for the pathway: by sequence model
